Pheniramine H1-Antihistamine Blood Vessel Constriction Action Pathway (SMP0174999)

Organism: Homo sapiens
Category: Metabolite Pathway / Drug Action

Proteins:
Protein kinase C alpha type (PRKCA, P17252); Histamine H1 receptor (HRH1, P35367); Nitric oxide synthase, endothelial (NOS3, P29474); Voltage-dependent P/Q-type calcium channel subunit alpha-1A (CACNA1A, O00555); Voltage-dependent L-type calcium channel subunit beta-1 (CACNB1, Q02641); Voltage-dependent calcium channel subunit alpha-2/delta-2 (CACNA2D2, Q9NY47); Inositol 1,4,5-trisphosphate receptor type 1 (ITPR1, Q14643); Myosin light chain 3 (MYL3, P08590); Calmodulin-1 (CALM1, P0DP23); Myosin light chain kinase, smooth muscle (MYLK, Q15746); Phospholipase; Calmodulin

Genes in the diagram:
GNAQ, PLCB1, PPP1CB

Compounds and other labels in the diagram:
Activation; Calcium; Citrulline; diacylglycerol; FAD; Flavin Mononucleotide; Histamine; Hydrogen Ion; Inhibition; Inositol 1,4,5-trisphosphate; L-Arginine; Magnesium; Manganese; NADP; NADPH; Nitric oxide; Oxygen; Pheniramine; Phosphatidylinositol 4,5-bisphosphate; Protein; Tetrahydrobiopterin; Water

Summary:
Pheniramine is an antihistamine used to treat allergic rhinitis and pruritus. H1-antihistamines interfere with the agonist action of histamine at the H1 receptor and are administered to attenuate inflammatory process in order to treat conditions such as allergic rhinitis, allergic conjunctivitis, and urticaria. H1-antihistamines act on H1 receptors in T-cells to inhibit the immune response, in blood vessels to constrict dilated blood vessels, and in smooth muscles of lungs and intestines to relax those muscles. Allergies causes blood vessel dilation which causes swelling (edema) and fluid leakage. Pheniramine inhibits the H1 histamine receptor on blood vessel endothelial cells. This normally activates the Gq signalling cascade which activates phospholipase C which catalyzes the production of Inositol 1,4,5-trisphosphate (IP3) and Diacylglycerol (DAG). Because of the inhibition, IP3 doesn't activate the release of calcium from the sarcoplasmic reticulum, and DAG doesn't activate the release of calcium into the cytosol of the endothelial cell. This causes a low concentration of calcium in the cytosol, and it, therefore, cannot bind to calmodulin. Calcium bound calmodulin is required for the activation of the calmodulin-binding domain of nitric oxide synthase. The inhibition of nitric oxide synthesis prevents the activation of myosin light chain phosphatase. This causes an accumulation of myosin light chain-phosphate which causes the muscle to contract and the blood vessel to constrict, decreasing the swelling and fluid leakage from the blood vessels caused by allergens.

References:
PMID 22035879, PMID 7913608, PMID 2174351, PMID 11752352, PMID 2890562, PMID 6701456, PMID 6387510, PMID 4074605, PMID 6449094, PMID 29126136, PMID 6385987, PMID 7925473, PMID 12508121, PMID 3417683, PMID 3357795, PMID 2789520, PMID 11118617